MNXR192759: reaction in the MetaNetX namespace

Reaction: 3 malonyl-CoA + 5 methylmalonyl-CoA + 15 H(+) + 7 NADPH = 8 CO2 + 7 NADP(+) + 8 CoA + Protomycinolide IV + 4 H2O
Mass and charge balanced.
Compounds:
- malonyl-CoA (MNXM1106093; chebi:57384), C24H33N7O19P3S, charge -5, SMILES CC(C)(COP(=O)([O-])OP(=O)([O-])OC[C@H]1O[C@@H](N2C=NC3=C2N=CN=C3N)[C@H](O)[C@@H]1OP(=O)([O-])[O-])[C@@H](O)C(=O)NCCC(=O)NCCSC(=O)CC(=O)[O-]
- methylmalonyl-CoA (MNXM1107905; chebi:59916), C25H35N7O19P3S, charge -5, SMILES CC(C(=O)[O-])C(=O)SCCNC(=O)CCNC(=O)[C@H](O)C(C)(C)COP(=O)([O-])OP(=O)([O-])OC[C@H]1O[C@@H](N2C=NC3=C2N=CN=C3N)[C@H](O)[C@@H]1OP(=O)([O-])[O-]
- H(+) (MNXM1; mnx:PROTON), H, charge 1, SMILES [H+]
- NADPH (MNXM738702; chebi:57783), C21H26N7O17P3, charge -4, SMILES NC(=O)C1=CN([C@@H]2O[C@H](COP(=O)([O-])OP(=O)([O-])OC[C@H]3O[C@@H](N4C=NC5=C4N=CN=C5N)[C@H](OP(=O)([O-])[O-])[C@@H]3O)[C@@H](O)[C@H]2O)C=CC1
- CO2 (MNXM13; chebi:16526), CO2, charge 0, SMILES O=C=O
- NADP(+) (MNXM5; chebi:58349), C21H25N7O17P3, charge -3, SMILES NC(=O)C1=CC=C[N+]([C@@H]2O[C@H](COP(=O)([O-])OP(=O)([O-])OC[C@H]3O[C@@H](N4C=NC5=C4N=CN=C5N)[C@H](OP(=O)([O-])[O-])[C@@H]3O)[C@@H](O)[C@H]2O)=C1
- CoA (MNXM727276; chebi:57287), C21H32N7O16P3S, charge -4, SMILES CC(C)(COP(=O)([O-])OP(=O)([O-])OC[C@H]1O[C@@H](N2C=NC3=C2N=CN=C3N)[C@H](O)[C@@H]1OP(=O)([O-])[O-])[C@@H](O)C(=O)NCCC(=O)NCCS
- Protomycinolide IV (MNXM740269; chebi:80021), C21H32O4, charge 0, SMILES CC[C@H]1OC(=O)/C=C/[C@H](C)[C@@H](O)[C@@H](C)C[C@@H](C)C(=O)/C=C/C=C/[C@@H]1C
- H2O (WATER; mnx:WATER), H2O, charge 0, SMILES [H]O[H]

The same reaction in each source database:
- KEGG R12660: 3 Malonyl-CoA + 5 Methylmalonyl-CoA + 7 NADPH + 7 H+ <=> Protomycinolide IV + 8 CoA + 8 CO2 + 4 H2O + 7 NADP+
